(1,3)-β-D-xylan degradation

Source: MetaCyc pathway diagram

Identifier: PWY-6789

Processes:
1. H2O + a (1->3)-β-D-xylan oligosaccharide => β-D-xylopyranose
   catalysed by: XloA (inhibited by Hg2+, Cu2+, Ag+, Mn2+, Pb2+, Zn2+)
2. H2O + a (1->3)-β-D-xylan => (1,3)-β-xylobiose + (1,3)-β-xylotriose + (1,3)-β-xylotetraose
   catalysed by: TxyA [extracellular region] (inhibited by Cu2+ [extracellular region], N-bromosuccinimide [extracellular region], Hg2+ [extracellular region])
